Pathway: pentose phosphate pathway
Organism: Xylella fastidiosa (strain 9a5c)

Class: Carbohydrate degradation

Sub-pathway: D-ribose 5-phosphate from D-ribulose 5-phosphate (non-oxidative stage)
Step 1 of 1: Ribose-5-phosphate isomerase A, gene rpiA (XF_2015), UniProt Q9PBX0, EC 5.3.1.6
  aldehydo-D-ribose 5-phosphate = D-ribulose 5-phosphate [RHEA:14657]
  Evidence for the pathway: by sequence model

Sub-pathway: D-ribulose 5-phosphate from D-glucose 6-phosphate (oxidative stage)
Step 2 of 3: 6-phosphogluconolactonase, gene pgl (XF_1063), UniProt Q9PEG5, EC 3.1.1.31
  6-phospho-D-glucono-1,5-lactone + H2O = 6-phospho-D-gluconate + H(+) [RHEA:12556]
  Function: Hydrolysis of 6-phosphogluconolactone to 6-phosphogluconate.
